SIPA1L1: innate immunity interactions
Curated in InnateDB. Organism: Homo sapiens.

- CEBPE interacts with SIPA1L1 (physical association). two hybrid, PMID 15588942